Ortholog: riboflavin kinase, archaea type
KEGG ortholog K07732
Symbol: rfk
EC: 2.7.1.161

[Reactions catalysed]
  CTP + Riboflavin <=> CDP + FMN (R08574)

[Pathways]
  Riboflavin metabolism (map00740)
  Metabolic pathways (map01100)

[Functional classification]
  Enzymes > 2. Transferases > 2.7  Transferring phosphorus-containing groups > 2.7.1  Phosphotransferases with an alcohol group as acceptor > 2.7.1.161  CTP-dependent riboflavin kinase

[Cross-references]
  COG: COG1339

[References]
  Mashhadi Z et al. Identification and characterization of an archaeon-specific riboflavin kinase. J Bacteriol 190:2615-8 (2008) doi:10.1128/JB.01900-07
